Reaction: L-Threonyl-Threonyl-Carrier-Proteins + 2-oxoglutarate + O2 + chloride = CO2 + succinate + O-[S-(4-chloro-L-threonyl)pantetheine-4'-phosphoryl]-L-serine residue + H2O
Mass and charge balanced.
Compounds:
- L-Threonyl-Threonyl-Carrier-Proteins (MNXM1091486; seedM:cpd37268), C18H34N4O10PS*2, charge 1, SMILES [*][NH2+][C@@H](COP(=O)([O-])OCC(C)(C)[C@@H](O)C(=O)NCCC(=O)NCCSC(=O)[C@@H]([NH3+])[C@@H](C)O)C([*])=O
- 2-oxoglutarate (MNXM1368744; chebi:16810), C5H4O5, charge -2, SMILES O=C([O-])CCC(=O)C(=O)[O-]
- O2 (MNXM735438; chebi:15379), O2, charge 0, SMILES O=O
- chloride (MNXM735978; chebi:17996), Cl, charge -1, SMILES [Cl-]
- CO2 (MNXM13; chebi:16526), CO2, charge 0, SMILES O=C=O
- succinate (MNXM25; chebi:30031), C4H4O4, charge -2, SMILES O=C([O-])CCC(=O)[O-]
- O-[S-(4-chloro-L-threonyl)pantetheine-4'-phosphoryl]-L-serine residue (MNXM743481; chebi:144979), C18H32ClN4O10PS*2, charge 0, SMILES [*]N[C@@H](COP(=O)([O-])OCC(C)(C)[C@@H](O)C(=O)NCCC(=O)NCCSC(=O)[C@@H]([NH3+])[C@H](O)CCl)C([*])=O
- H2O (WATER; mnx:WATER), H2O, charge 0, SMILES [H]O[H]

The same reaction in each source database:
- ModelSEED: O2 + 2-Oxoglutarate + H+ + Cl- + L-Threonyl-Threonyl-Carrier-Proteins = H2O + CO2 + Succinate + 4-Cl-L-Threonyl-PCP

Names: L-threonyl-[L-threonyl-carrier protein] 4-chlorinase
EC numbers: 1.14.20.15 (L-threonyl-[L-threonyl-carrier protein] 4-chlorinase)
Source identifiers: ModelSEED rxn42633
MetaNetX MNXR184721
